Ssbp2 (MGI:MGI:1914220)
Organism: Mus musculus
Type: Gene Ontology causal activity model

Annotated activities:
- Ssbp2 has protein binding; input Fkbp10 [physical interaction: PMID 11591653]
- Ssbp2 has protein binding; input Lhx9 [physical interaction: PMID 11591653]